Regulator: NAB2
Type: protein
Organism: Homo sapiens
Identifier: Q15742
Protein name: NGFI-A-binding protein 2

Targets:
NAB2 increases the expression of BCAR1 by transcriptional regulation (indirect). PMID 22431919
NAB2 represses the expression of EGR1 by transcriptional regulation (indirect). PMID 20506119
NAB2 represses the expression of EGR2 by transcriptional regulation (indirect). PMID 20506119
NAB2 represses the expression of EGR3 by transcriptional regulation (indirect). PMID 20506119
NAB2 represses the expression of GFI1 by transcriptional regulation (indirect). PMID 16923394
NAB2 represses the expression of TNFSF10 by transcriptional regulation (indirect). PMID 22128144